4 reactions in ModelSEED biochemistry, ordered through shared intermediates.

1. rxn24638 | RXN-8126.c | CoM + Methylated-MtsB-Proteins <=> H+ + Methyl CoM + MtsB-Proteins | EC 2.1.1.251
2. rxn24639 | RXN-8128.c | MTTL + MtsB-Proteins <=> H2S + Methylated-MtsB-Proteins | EC 2.1.1.251
3. rxn40598 | unnamed reaction | CoM + Methylated-MtsB-Proteins <=> H+ + MtsB-Proteins | EC 2.1.1.251
4. rxn45128 | unnamed reaction | MTTL + MtsB-Proteins <=> H2S

The MetaCyc pathway above is methanogenesis from methanethiol.
Classes: Anaerobic Respiration; ; Generation of Precursor Metabolite and Energy
Contained in: Methanogenesis